Serotonin Neurotransmitter Release Cycle

Organism: Homo sapiens
Source: Reactome R-HSA-181429; GO: neurotransmitter transport (GO:0006836)

Serotonin is synthesized in the serotonergic neurons in the central nervous system and the enterochrommaffin cells of the gastroinetstinal system. Serotonin is loaded into the clathrin sculpted monoamine transport vesicles. The vesicles are docked, primed and release after the change in the membrane potential that activates voltage gated calcium channels and the reponse by several proetins to the changes in intracellular Ca2+ increase leads to fusion of the vesicle and release of serotonin into the synapse.

Parent pathway: Neurotransmitter release cycle

Steps in order:

(1) Re-acidification of clathrin sculpted monoamine transport vesicle lumen
H+ [cytosol] + ATP [cytosol] => ADP [cytosol] + Pi [cytosol] + H+ [clathrin-sculpted monoamine transport vesicle lumen]
Loading of the monoamine vesicle is preceded by acidifcation of the vesicle by ATPase.
Evidence (PubMed): 10864948
Followed by: step 2
Leads on, in another pathway, to: Loading of dopamine into synaptic veiscles (in Norepinephrine Neurotransmitter Release Cycle)

(2) loading of Serotonin in synaptic vesicles
5HT [cytosol] => 5HT [clathrin-sculpted monoamine transport vesicle lumen]
Catalysed by: SLC18A2 [clathrin-sculpted monoamine transport vesicle membrane], monoamine transmembrane transporter activity
Serotonin is loaded into the clathrin sculpted monoamine transport vesicle by vesicular monoamine transporter (Johnssom 1998, Henry et al. 1994).
Where:
  5HT = serotonin(1+)
Evidence (PubMed): 7823026, 23363473, 2892215
Follows, from another pathway: Decarboxylation of 5-hydroxytryptophan forms serotonin (in Serotonin and melatonin biosynthesis)
Followed by: step 3

(3) Serotonin loaded synaptic vesicle docking and priming
CPLX1 [cytosol] + STX1A [plasma membrane] + SNAP25 {S-palmitoyl-L-cysteine at 85, S-palmitoyl-L-cysteine at 88, S-palmitoyl-L-cysteine at 90, S-palmitoyl-L-cysteine at 92} [plasma membrane] + RIMS1:UNC13B:BZRAP1:Alpha-liprin [plasma membrane] + Serotonin loaded synaptic vesicle [clathrin-sculpted monoamine transport vesicle membrane] + STXBP1-1 [cytosol] + Synapsin [clathrin-sculpted monoamine transport vesicle membrane] => Docked serotonin loaded synaptic vesicle [plasma membrane]
Catalysed by: Serotonin loaded synaptic vesicle [clathrin-sculpted monoamine transport vesicle membrane], SNARE binding
Serotonin loaded synaptic vesicles are docked, inside the synapse in the presynaptic cell, close to the plasmamembrane. The docking brings the vesicles in close proximity to the release site to fascilitate the release of serotonin. Some of the molecules involved in the docking process are Munc 18, Rab3a, Rab 3 interacting molecule (RIM). The priming reaction brings docked but unprimed synaptic vesicles into a releaseable pool. Priming involes formation of the trimeric SNARE complex between two plasmamembrane proteins SNAP25 and Syntaxin and vesicular membrane protein, VAMP2.
Where:
  RIMS1:UNC13B:BZRAP1:Alpha-liprin = complex of Alpha-liprins, RIMS1, UNC13B, BZRAP1 (TSPOAP1)
  Alpha-liprins = any of PPFIA1, PPFIA2, PPFIA3, PPFIA4
  Serotonin loaded synaptic vesicle = complex of 5HT, Rab3A, SLC18A2, SYT1, VAMP2
  Synapsin = any of SYN1, SYN2, SYN3
  Docked serotonin loaded synaptic vesicle = complex of CPLX1, STX1A, SNAP25 {S-palmitoyl-L-cysteine at 85, S-palmitoyl-L-cysteine at 88, S-palmitoyl-L-cysteine at 90, S-palmitoyl-L-cysteine at 92}, RIMS1:UNC13B:BZRAP1:Alpha-liprin, Serotonin loaded synaptic vesicle, STXBP1-1, Synapsin
Evidence (PubMed): 17989281, 9701566, 15935055
Followed by: step 4

(4) Release of docked serotonin loaded synaptic vesicle
Docked serotonin loaded synaptic vesicle [plasma membrane] => SYT1 [plasma membrane] + SNARE complex [plasma membrane] + Rab3A [plasma membrane] + CPLX1 [cytosol] + 5HT [extracellular region] + SLC18A2 [plasma membrane] + RIMS1:UNC13B:BZRAP1:Alpha-liprin [plasma membrane] + STXBP1-1 [cytosol] + Synapsin [clathrin-sculpted monoamine transport vesicle membrane]
Catalysed by: Docked serotonin loaded synaptic vesicle [plasma membrane], SNARE binding
The trimeric complex formed between V-SNARE (VAMP) and the T-SNAREs (syntaxin and SNAP 25) after priming step is called transSNARE complex because the members of each group lie on the opposide side of the membrane, plasmamembrane side and the vesicular membrane side. Ca2+ influx through the Voltage gated Calcium Channels (VGCC) initaites the process of fusion of the synaptic vesicle in the presynaptic cell. The rise in Ca2+ leads to the activation of Protein Kinase A through rise in cAMP. Synaptotagmin, a Ca2+ sensor proetin also plays a role in the fusion process. Following fusion the members of V and T SNARES lie on the same membrane formin the cis-SNARES. The fusion of release causes the release of the neurotransmitter into the synaptic cleft.
Where:
  SNARE complex = complex of VAMP2, STX1A, SNAP25 {S-palmitoyl-L-cysteine at 85, S-palmitoyl-L-cysteine at 88, S-palmitoyl-L-cysteine at 90, S-palmitoyl-L-cysteine at 92}
Evidence (PubMed): 17478680, 12519779, 17891149
Leads on, in another pathway, to: HTR1A binds 5HT (in Serotonin receptors); HTR1 and 5A receptors can bind serotonin (in Serotonin receptors)

Genes (18): CPLX1, PPFIA1, PPFIA2, PPFIA3, PPFIA4, RAB3A, RIMS1, SLC18A2, SNAP25, STX1A, STXBP1, SYN1, SYN2, SYN3, SYT1, TSPOAP1, UNC13B, VAMP2